MNXR192788: ultra-long-chain fatty acid,[reduced NADPH---hemoprotein reductase]:oxygen oxidoreductase (omega-hydroxylating)

Reaction: Ultra-long-chain fatty acid + [Reduced NADPH---hemoprotein reductase] + O2 = Ultra-long-chain omega-hydroxy fatty acid + [Oxidized NADPH---hemoprotein reductase] + H2O
Not balanced or not checked.
Compounds:
- Ultra-long-chain fatty acid (MNXM1133746; keggC:C22352), C3H5O2*, charge 0, SMILES [*]CCC(=O)O
- [Reduced NADPH---hemoprotein reductase] (MNXM728239; keggC:C03024)
- O2 (MNXM735438; chebi:15379), O2, charge 0, SMILES O=O
- Ultra-long-chain omega-hydroxy fatty acid (MNXM1133747; keggC:C22353), C3H6O3*, charge 0, SMILES O=C(O)C[*]CO
- [Oxidized NADPH---hemoprotein reductase] (MNXM729103; keggC:C03161)
- H2O (WATER; mnx:WATER), H2O, charge 0, SMILES [H]O[H]
EC numbers: 1.14.14.177 (ultra-long-chain fatty acid omega-hydroxylase)

The same reaction in each source database:
- KEGG R12714 (ultra-long-chain fatty acid,[reduced NADPH---hemoprotein reductase]:oxygen oxidoreductase (omega-hydroxylating)): Ultra-long-chain fatty acid + [Reduced NADPH---hemoprotein reductase] + Oxygen <=> Ultra-long-chain omega-hydroxy fatty acid + [Oxidized NADPH---hemoprotein reductase] + H2O
